Lipoprotein biosynthesis (signal peptide cleavage) in Yersinia pseudotuberculosis serotype IB (strain PB1/+)

Class: Protein modification

Member: Lipoprotein signal peptidase, gene lspA (YPTS_0642), UniProt B2K3M7, EC 3.4.23.36
  Release of signal peptides from bacterial membrane prolipoproteins. Hydrolyzes -Xaa-Yaa-Zaa-|-(S,diacylglyceryl)Cys-, in which Xaa is hydrophobic (preferably Leu), and Yaa (Ala or Ser) and Zaa (Gly or Ala) have small, neutral side chains.
  Location: Cell inner membrane; Multi-pass membrane protein
  Function: This protein specifically catalyzes the removal of signal peptides from prolipoproteins.
  Evidence for the pathway: by sequence model
